isonicotinamide
Homo sapiens, Comparative Toxicogenomics Database, MeSH C027681

Isonicotinamide results in increased expression of mRNA:
- BGLAP, RUNX2, SIRT1, SP7, SPP1 (PMID 21745208)

Isonicotinamide results in increased activity of protein:
- SIRT1 (PMID 21745208)
